Relations of Saccharomyces cerevisiae L-glutamic acid in KEGG, through Pathway Commons
Pathway Commons derived these pairs by rule from the database's reactions. Any PMIDs belong to those reactions, and may not test the pair.

L-glutamic acid is produced from 5-oxo-L-proline; S-substitued glutathione.
L-glutamic acid is used to produce gamma-glutamyl-beta-aminopropiononitrile; gamma-glutamyl-beta-cyanoalanine.
L-glutamic acid reacts with 3-cyano-L-alanine; beta-aminopropionitrile.